TMED5: pathway-derived functional interactions
Reactome functional interaction network. Organism: Homo sapiens.

- TMED5 acts on [activation] WNT1, WNT3, WNT3A, WNT4, WNT5A, WNT5B, WNT6, WNT7A, WNT7B.